Mechanisms by which mitochondrial dysfunction drives the development of chemotolerance in colorectal cancer (CRC): mitochondrial dysfunction drives CRC cell proliferation and chemotolerance
Mitochondria: a crucial factor in the progression and drug resistance of colorectal cancer. Ying Zhao, et al. Front Immunol. 2024;15(NA). PMC11701040, F2

Mechanisms by which mitochondrial dysfunction drives the development of chemotolerance in colorectal cancer (CRC): mitochondrial dysfunction drives CRC cell proliferation and chemotolerance. This is mainly through the activation of the signaling pathways and molecular mechanisms described above. RASG 1 mutations activate the BRAF-MEK-ERK1/2 signaling pathway, leading to phosphorylation of Drp1 (S616), which induces mitochondrial fission and cell proliferation. ERK 1/2 signaling regulates mitochondrial apoptosis through RAGE and IQGAP1.Mitochondrial fission and dysfunction through pathways involving β-catenin, miR-27α/miR-17-5p, and MTFR2 would further promote CRC cell proliferation and chemotolerance. Drugs also affect Drp1 activity through multiple pathways, including CDK1, OTUD6A and PKA-mediated phosphorylation. Further enhancement of the above signaling pathway expression

Candidate Homo sapiens genes, from OCR of the figure and alias matching: BRAF, ARF1, CDK1, OTUD6A, MTFR2, CTNNB1
